MNXR166421: reaction in the MetaNetX namespace

Reaction: reduced [NADPH--hemoprotein reductase] (MNXM1090405) + O2 (MNXM735438) + N-hydroxy-L-trihomomethionine (MNXM736769) = oxidized [NADPH--hemoprotein reductase] (MNXM1090406) + N,N-dihydroxy-L-trihomomethionine (MNXM736693) + H2O (WATER)
Not balanced or not checked.
Compounds:
- reduced [NADPH--hemoprotein reductase] (MNXM1090405; rheaG:11964)
- O2 (MNXM735438; chebi:15379), O2, charge 0, SMILES O=O
- N-hydroxy-L-trihomomethionine (MNXM736769; chebi:134666), C8H16NO3S, charge -1, SMILES CSCCCCC[C@H](NO)C(=O)[O-]
- oxidized [NADPH--hemoprotein reductase] (MNXM1090406; rheaG:11965)
- N,N-dihydroxy-L-trihomomethionine (MNXM736693; chebi:134667), C8H16NO4S, charge -1, SMILES CSCCCCC[C@@H](C(=O)[O-])N(O)O
- H2O (WATER; mnx:WATER), H2O, charge 0, SMILES [H]O[H]

The same reaction in each source database:
- Rhea 25715: N-hydroxy-L-trihomomethionine + reduced [NADPH--hemoprotein reductase] + O2 = N,N-dihydroxy-L-trihomomethionine + oxidized [NADPH--hemoprotein reductase] + H2O + H(+)
